strobilurin A biosynthetic gene cluster (FunBGCs FBGC00337)

Organism: Strobilurus tenacellus CBS 621.79
Core enzymes: HR-PKS

Genes, in cluster order
- stl2 (QJC21053.1): medium-chain dehydrogenase/reductase Stl2
- stl1 (ATV82109.1): hypothetical protein Stl1
- stpks1 (ATV82110.1): polyketide synthase StPKS1
- str1 (ATV82111.1): hypothetical protein Str1
- str2 (ATV82112.1): methyltransferase Str2
- str3 (ATV82113.1): methyltransferase Str3
- str4 (ATV82114.1): glucose-methanol-choline family oxidoreductase Str4
- str5 (ATV82115.1): metallo-beta-lactamase-like hydrolase Str5
- str6 (ATV82116.1): metallo-beta-lactamase-like hydrolase Str6
- str7 (ATV82117.1): aldo-keto reductase Str7
- str8 (ATV82118.1): 2OG-Fe(II)-dependent dioxygenase Str8
- str9 (ATV82119.1): FAD-dependent monooxygenase Str9
- str10 (QJD55556.1): CoA ligase Str10
- str11 (ATV82120.1): phenylalanine ammonia-lyase Str11

References: PMID 30258052, doi:10.1038/s41467-018-06202-4